Equation: a di-trans,poly-cis-dolichyl D-xylosyl phosphate + L-seryl-[protein] = 3-O-(beta-D-xylosyl)-L-seryl-[protein] + a di-trans,poly-cis-dolichyl phosphate + H(+)
Left side:
- a di-trans,poly-cis-dolichyl D-xylosyl phosphate: POLYMER:19500; formula C25H44O8P(C5H8)n-1, charge (-1)(0)n-1; polymer of CHEBI:58096
- L-seryl-[protein]: GENERIC:9863; reactive part L-serine residue (CHEBI:29999)
Right side:
- 3-O-(beta-D-xylosyl)-L-seryl-[protein]: GENERIC:12567; reactive part O(3)-(beta-D-xylosyl)-L-serine residue (CHEBI:132085)
- a di-trans,poly-cis-dolichyl phosphate: POLYMER:19498; formula C20H35O4P(C5H8)n-1, charge (-2)(0)n-1; polymer of CHEBI:57683
- H(+) [hydron]: CHEBI:15378; formula H, charge 1; SMILES [H+]
Status: approved, chemically balanced.

Literature: PMID:4823870

Enzyme classification: EC 2.4.2.33, dolichyl-xylosyl-phosphate--protein xylosyltransferase
Gene Ontology function: GO:0047284 dolichyl-xylosyl-phosphate-protein xylosyltransferase activity
Cross-references: MetaCyc 2.4.2.33-RXN; KEGG R03356
Rhea entry RHEA:18361.
